CEBPD (CCAAT enhancer binding protein delta)
Homo sapiens, TRRUST v2

Content: regulatory links found by sentence-based text mining and checked by hand

Activated targets (7):
- CCL20 (C-C motif chemokine ligand 20): PMID 23028973
- CXCL1 (C-X-C motif chemokine ligand 1): PMID 23028973
- IL23A (interleukin 23 subunit alpha): PMID 23028973
- POU5F1 (POU class 5 homeobox 1): PMID 15284209
- PPARG (peroxisome proliferator activated receptor gamma): PMID 10649448, 18619497, 20971808
- SOD1 (superoxide dismutase 1): PMID 20385105
- TNFAIP6 (TNF alpha induced protein 6): PMID 23028973

Repressed targets (1):
- CYP19A1 (cytochrome P450 family 19 subfamily A member 1): PMID 11994385

Targets reported both ways (1):
- DDIT3 (DNA damage inducible transcript 3): PMID 20971808, 22347430

Targets, direction not stated (8):
- C3 (complement C3): PMID 8385337
- CASP8 (caspase 8): PMID 24810056
- GADD45G (growth arrest and DNA damage inducible gamma): PMID 11012671
- GAPDH (glyceraldehyde-3-phosphate dehydrogenase): PMID 12842822
- PDGFRA (platelet derived growth factor receptor alpha): PMID 11278956
- PRL (prolactin): PMID 10455153
- PTGS2 (prostaglandin-endoperoxide synthase 2): PMID 7559624
- TNF (tumor necrosis factor): PMID 10629048
